Reaction: p-Hydroxyfelbamate (MNXM12566) + NADP(+) (MNXM5) + H2O (WATER) = H(+) (MNXM1) + felbamate (MNXM5154) + O2 (MNXM735438) + NADPH (MNXM738702)
Mass and charge balanced.
Compounds:
- p-Hydroxyfelbamate (MNXM12566; chebi:80584), C11H14N2O5, charge 0, SMILES NC(=O)OCC(COC(N)=O)C1=CC=C(O)C=C1
- NADP(+) (MNXM5; chebi:58349), C21H25N7O17P3, charge -3, SMILES NC(=O)C1=CC=C[N+]([C@@H]2O[C@H](COP(=O)([O-])OP(=O)([O-])OC[C@H]3O[C@@H](N4C=NC5=C4N=CN=C5N)[C@H](OP(=O)([O-])[O-])[C@@H]3O)[C@@H](O)[C@H]2O)=C1
- H2O (WATER; mnx:WATER), H2O, charge 0, SMILES [H]O[H]
- H(+) (MNXM1; mnx:PROTON), H, charge 1, SMILES [H+]
- felbamate (MNXM5154; chebi:4995), C11H14N2O4, charge 0, SMILES NC(=O)OCC(COC(N)=O)C1=CC=CC=C1
- O2 (MNXM735438; chebi:15379), O2, charge 0, SMILES O=O
- NADPH (MNXM738702; chebi:57783), C21H26N7O17P3, charge -4, SMILES NC(=O)C1=CN([C@@H]2O[C@H](COP(=O)([O-])OP(=O)([O-])OC[C@H]3O[C@@H](N4C=NC5=C4N=CN=C5N)[C@H](OP(=O)([O-])[O-])[C@@H]3O)[C@@H](O)[C@H]2O)C=CC1

The same reaction in each source database:
- KEGG: Felbamate + NADPH + H+ + Oxygen <=> p-Hydroxyfelbamate + NADP+ + H2O
- ModelSEED: NADPH + O2 + H+ + Felbamate = H2O + NADP + p-Hydroxyfelbamate

Names: R08303; unspecific monooxygenase
EC numbers: 1.14.14.-; 1.14.14.1 (unspecific monooxygenase)
Source identifiers: KEGG R08303, ModelSEED rxn11831
MetaNetX MNXR111855
